1,2-dioctanoyl-3-O-beta-D-galactosyl-sn-glycerol (cpd41661) in ModelSEED biochemistry

formula C25H46O10, charge 0; SMILES CCCCCCCC(=O)OC[C@H](CO[C@@H]1O[C@H](CO)[C@H](O)[C@H](O)[C@H]1O)OC(=O)CCCCCCC; InChIKey UWAHGIGEXYIXRH-IPMCVVNUSA-N

Synonyms: (2S)-3-(beta-D-galactopyranosyloxy)propane-1,2-diyl dioctanoate; 1,2-di-O-octanoyl-3-O-beta-D-galactopyranosyl-sn-glycerol

ChEBI 90453

Consumed in:
- H2O + 1,2-dioctanoyl-3-O-beta-D-galactosyl-sn-glycerol => H+ + octanoate + 2-octanoyl-3-O-beta-D-galactosyl-sn-glycerol (rxn52626)
- H2O + 1,2-dioctanoyl-3-O-beta-D-galactosyl-sn-glycerol <=> H+ + octanoate + octanoyl-3-(beta-D-galactosyl)-sn-glycerol (rxn52676)